Kinetic measurements of one enzymatic reaction
Ovis aries: 21-hydroxysteroid dehydrogenase (NADP+) (EC 1.1.1.151). Source: The 21-Hydroxysteroid Dehydrogenases of Liver. A NICOTINAMIDE ADENINE DINUCLEOTIDE PHOSPHATE DEHYDROGENASE AND TWO NICOTINAMIDE ADENINE DINUCLEOTIDE DEHYDROGENASES (PMID 14253469).
  forward direction; tissue liver; rate law Michaelis-Menten; pH 5.9, 30 °C; Km(21-Dehydrocortisone) 0.000461 M, kcat 0.001628 s^-1, concentration(NADPH) 0.00018 M, concentration(21-Dehydrocortisone) 8.4e-05 to 0.00067 M, concentration(unknown compound) 0.019 mg/ml

Reaction: H+ + NADPH + 21-Dehydrocortisone <-> NADP+ + Cortisone (SABIO-RK)